L-methionine biosynthesis via de novo pathway in Thermus thermophilus (strain ATCC BAA-163 / DSM 7039 / HB27)

Class: Amino-acid biosynthesis

Sub-pathway: L-homoserine from L-aspartate
Step 1 of 3: Aspartokinase, gene ask (TT_C0166), UniProt P61488, EC 2.7.2.4
  L-aspartate + ATP = 4-phospho-L-aspartate + ADP [RHEA:23776]
  Function: Catalyzes the phosphorylation of the beta-carboxyl group of aspartic acid with ATP to yield 4-phospho-L-aspartate, which is involved in the branched biosynthetic pathway leading to the biosynthesis of amino acids lysine, threonine, isoleucine and methionine.

Sub-pathway: O-acetyl-L-homoserine from L-homoserine
Step 1 of 1: Homoserine O-acetyltransferase, gene metXA (TT_C0407), UniProt Q9RA51, EC 2.3.1.31
  L-homoserine + acetyl-CoA = O-acetyl-L-homoserine + CoA [RHEA:13701] PMID:28581482
  Location: Cytoplasm
  Evidence for the pathway: experimental (PMID:16232856)
